Candidate Homo sapiens genes, from OCR of the figure and alias matching: FOXO1, FOXO3, SIRT1, FOXO4

Caption: SIRT1-mediated deacetylation promotes cancer cell survival and evasion of senescence. Arrows indicate regulatory relationships and directional flow of the pathway
Paper: SIRT1-Mediated Redox and Senescence Regulation in Cancer: Mechanisms and Therapeutic Implications. Yejin Son, et al. Antioxidants (Basel). 2025 Sep;14(9). PMC12466425, F5
Pathway figure: SIRT1-mediated deacetylation promotes cancer cell survival and evasion of senescence
